Regulator: GNAZ
Type: protein
Organism: Homo sapiens
Identifier: P19086
Protein name: Guanine nucleotide-binding protein G(z) subunit alpha

Targets:
- GNAZ down-regulates the activity of ADCY1 by binding. PMID 7829508
- GNAZ down-regulates the activity of ADCY5 by binding. PMID 7829508